chlorocresol
Homo sapiens, Comparative Toxicogenomics Database, MeSH C006984

Chlorocresol binds to protein:
- ESRRG (PMID 17964775)

Chlorocresol results in increased activity of protein:
- RYR1 (PMID 17707769)

Interactions in context:
- chlorocresol inhibits the reaction [Metribolone results in increased activity of AR protein] (PMID 18324785)
- chlorocresol inhibits the reaction [afimoxifene binds to ESRRG protein] (PMID 17964775)
- [chlorocresol results in increased activity of RYR1 protein] inhibits the reaction [Lipopolysaccharides results in increased expression of IL10 protein] (PMID 17707769)
- Dantrolene inhibits the reaction [[chlorocresol results in increased activity of RYR1 protein] inhibits the reaction [Lipopolysaccharides results in increased expression of IL10 protein]] (PMID 17707769)
- [chlorocresol results in increased activity of RYR1 protein] which affects the localization of Calcium (PMID 21485675)
- [chlorocresol results in increased activity of RYR1 protein] which results in increased transport of Calcium (PMID 17707769)
- Dantrolene inhibits the reaction [[chlorocresol results in increased activity of RYR1 protein] which results in increased transport of Calcium] (PMID 17707769)
- RYR1 gene mutant form results in increased susceptibility to chlorocresol (PMID 19191329)
- RYR1 protein alternative form affects the susceptibility to chlorocresol (PMID 19191333)
- RYR1 protein mutant form results in increased susceptibility to chlorocresol (PMID 12810058, 15210166, 18719443)
- RYR1 protein polymorphism affects the reaction [chlorocresol results in increased secretion of Calcium] (PMID 16372898)
- RYR1 protein results in increased susceptibility to chlorocresol (PMID 19191333)
